Reaction catalysed:
- (2E)-geranyl diphosphate + H2O = (S)-linalool + diphosphate
Rhea reactions: (2E)-geranyl diphosphate + H2O = (S)-linalool + diphosphate (RHEA:24116)
Cofactors recorded on its proteins: Mg(2+) (10), Mn(2+) (9)
Pathways recorded on its proteins:
- Secondary metabolite biosynthesis; terpenoid biosynthesis (9)

Swiss-Prot proteins (10 in 7 organisms):
- Arabidopsis thaliana (Mouse-ear cress): TPS14 (Q84UV0)
- Cannabis sativa (Hemp) (Marijuana): TPS18VF (A0A4Y5QWA6), TPS19BL (A0A4Y5QZ62)
- Clarkia breweri (Fairy fans) (Eucharidium breweri): LIS (Q96376)
- Hedychium coronarium (White butterfly ginger-lily): TPS8 (U5PZT6)
- Oryza sativa subsp. japonica (Rice): LIS (Q6ZH94)
- Selaginella moellendorffii (Gemmiferous spikemoss) (Kungiselaginella moellendorffii): SELMODRAFT_413294 (D8RNZ9)
- Zea mays (Maize): TPS11 (Q1EG72), TPS2 (Q29VN2), TPS6 (Q5GJ60)

This is EC 4.2.3.25, S-linalool synthase.
Other names: 3S-linalool synthase; LIS
Class: Lyases (EC 4.-.-.-) > Carbon-oxygen lyases (EC 4.2.-.-) > Acting on phosphates (EC 4.2.3.-)
Comments:
- Neither (S)- nor (R)-linalyl diphosphate can act as substrate for the enzyme from Clarkia breweri.
- Unlike many other monoterpene synthases, only a single product, (3S)-linalool, is formed.
